Organism: Homo sapiens
Source: Lambert2018, tfcat annot

Members (10):
APEX1, BLZF1, HMGN3, ID1, ID3, NOTCH2, NUFIP1, PDCD7, SCML2, TRIM33

Category: Other;TF Binding: TF co-factor binding;TF Gene Candidate